Organism: Homo sapiens
Source: Exocarta, tissue

Members (890):
1. 2, A2M, AARS1, ABCB6, ACLY, ACOT7, ACP1, ACSL3, ACSL4, ACTA1, ACTB, ACTG1, ACTN1, ACTN4, ACTR2, ACTR3, ACVR1, ADAM10, ADSL, AFP, AGRN, AHCY, AHCYL1, AHNAK, AHSG, AIDA, AKAP12, AKR1A1, AKR1B1, ALB, ALDH1A3, ALDOA, ALDOC, ANKH, ANLN, ANO6, ANPEP, ANXA1, ANXA11, ANXA2, ANXA4, ANXA5, ANXA6, ANXA7, AP1B1, AP1G1, AP2A2, AP2B1, AP2M1, APEH
2. APOA1, APOB, APOC3, APOE, ARF1, ARF3, ARF4, ARF6, ARHGDIA, ARL6IP5, ARPC1B, ARPC4, ASAH1, ATIC, ATP11A, ATP1A1, ATP1B1, ATP1B3, ATP2B1, ATP2B4, ATP5F1B, ATP6V0A1, ATP6V1A, ATP6V1B2, AXL, B2M, BACE2, BAG5, BANF1, BASP1, BCAM, BLVRA, BOLA2, BROX, BSG, BST2, C3, C4A, C4B, C5, C9, CA14, CAB39, CACYBP, CAD, CADM1, CADM4, CALR, CAND1, CANX
3. CAP1, CAPN7, CAPNS1, CAPZA1, CAPZB, CAV1, CAVIN1, CBR1, CBR3, CC2D1A, CCDC50, CCM2, CCT2, CCT3, CCT4, CCT5, CCT6A, CCT7, CCT8, CD109, CD151, CD274, CD276, CD2AP, CD44, CD46, CD59, CD63, CD70, CD81, CD82, CD9, CD99, CDC42, CDCA8, CDH13, CDH2, CDH23, CDK2, CEACAM1, CEMIP2, CEP55, CFL1, CHMP1A, CHMP2A, CHMP2B, CHMP3, CHMP5, CHMP6, CHORDC1
4. CIT, CKB, CLCN7, CLIC1, CLIC4, CLTC, CMPK1, CNP, COL12A1, COL18A1, COL1A1, COL4A2, COL6A1, COPA, COPB2, CORO1C, COTL1, CPNE1, CPNE2, CPNE3, CPNE8, CRYAB, CSE1L, CSNK2A1, CSPG4, CSRP1, CTNNA1, CTNNA2, CTNNB1, CTNND1, CTNND2, CTSD, CTSZ, CXADR, CYFIP1, CYSTM1, DAG1, DARS1, DCD, DCT, DDR2, DDT, DDX17, DDX21, DDX27, DDX3X, DDX5, DHX15, DHX9, DIP2B
5. DIP2C, DKC1, DLG1, DLST, DNAJA1, DNAJA2, DNAJB1, DNAJC7, DNM2, DPYSL2, DSTN, DYNC1H1, EDIL3, EDNRB, EEF1A1, EEF1D, EEF1E1, EEF1G, EEF2, EFR3A, EFTUD2, EGFR, EHD1, EHD2, EHD3, EHD4, EIF3A, EIF3B, EIF3C, EIF3D, EIF3F, EIF4A1, EIF5A, EIF5A2, EMILIN1, EMILIN2, ENAH, ENG, ENO1, ENO2, ENPP1, ENTPD1, EPB41L2, EPB41L3, EPHA2, EPHA3, EPHA4, EPHB2, EPRS1, ERBIN
6. EVA1A, EVA1B, EZR, F10, F11R, F2, F5, FAM171A1, FARP1, FASN, FAT1, FBLN1, FBXO15, FERMT2, FKBP1A, FKBP4, FLNA, FLNB, FLNC, FLOT1, FLOT2, FMNL2, FN1, FSCN1, FSIP2, FXYD3, FYN, FZD2, FZD7, G6PD, GALNT2, GAPDH, GARS1, GART, GC, GDF15, GDI1, GDI2, GFM2, GFPT2, GIPC1, GJB1, GJC1, GNA11, GNA12, GNA13, GNAI1, GNAI2, GNAI3, GNAQ
7. GNAS, GNB1, GNB2, GNB4, GNG12, GOLGA7, GPC1, GPC4, GPI, GPM6A, GPNMB, GPR143, GPRC5A, GPRC5B, GSN, GSTO1, GSTP1, H1-4, H1-5, H2AC12, H2AC18, H2AC21, H2AZ1, H2BC3, H3-3A, H3C15, H4C4, HBD, HEG1, HGS, HLA-A, HLA-B, HLA-C, HLA-DRB1, HLA-E, HMGA2, HNRNPA1, HNRNPA2B1, HNRNPAB, HNRNPF, HNRNPH2, HNRNPK, HNRNPM, HNRNPU, HPCAL1, HPGD, HRNR, HSP90AA1, HSP90AB1, HSP90B1
8. HSPA1A, HSPA1B, HSPA1L, HSPA4, HSPA5, HSPA8, HSPB1, HSPD1, HSPG2, HSPH1, HTRA1, ICAM1, IFITM1, IGF1R, IGF2R, IGSF3, IGSF8, IL13RA2, IL1RAP, ILK, IMPDH2, IPO5, IPO7, IPO9, IQGAP1, IQGAP3, IST1, ITCH, ITGA2, ITGA3, ITGA4, ITGA5, ITGA6, ITGA9, ITGAV, ITGB1, ITGB3, ITGB5, ITGB8, ITIH1, ITIH2, ITIH3, ITIH4, ITM2B, JAG1, JAK1, JUP, KCNN4, KIF23, KIF4A
9. KIF5B, KIT, KPNA2, KPNB1, KRAS, KRIT1, KRT1, KRT10, L1CAM, LAMA1, LAMA4, LAMA5, LAMB1, LAMB2, LAMC1, LAMP1, LAMP2, LAMTOR1, LAMTOR3, LARS1, LDHA, LDHB, LGALS1, LGALS3BP, LOXL2, LRRC15, LTF, LUM, LYAR, LYN, M6PR, MACROH2A1, MAGEA4, MAGEB2, MAP4K4, MAPK1IP1L, MARCKS, MARCKSL1, MARS1, MCAM, MDH1, MDH2, MDK, MELTF, MET, MFGE8, MGRN1, MIF, MINK1, MITD1
10. MLANA, MME, MMP14, MOB1A, MOXD1, MPHOSPH6, MPZL1, MSN, MTHFD1, MVB12A, MVB12B, MVP, MYH10, MYH9, MYL6, MYO1B, MYO1C, MYO1D, MYOF, NACA, NAMPT, NAP1L1, NARS1, NCAM1, NCKAP1, NCSTN, NDRG1, NEDD4, NEDD4L, NF1, NF2, NGFR, NIBAN1, NIBAN2, NID1, NME1, NME2, NME2P1, NONO, NPM1, NPTN, NQO1, NRAS, NRP1, NRP2, NT5E, OLA1, OTUB1, P2RX7, P4HB
11. PABPC1, PACSIN2, PACSIN3, PAFAH1B2, PAH, PAICS, PALS2, PANX1, PARK7, PARP1, PCBP1, PCBP2, PDCD10, PDCD6, PDCD6IP, PDIA3, PDIA4, PDIA6, PEBP1, PEPD, PFKM, PFKP, PFN1, PFN2, PGAM1, PGAM4, PGD, PGK1, PGM1, PHB2, PHGDH, PHLDA2, PI4K2A, PI4KA, PIP4K2A, PKM, PLAT, PLAUR, PLCB3, PLEC, PLG, PLOD1, PLP1, PLP2, PLS3, PLSCR1, PLXNA1, PLXNB2, PLXNC1, PMEL
12. PPFIBP1, PPIA, PPIB, PPP1CA, PPP1CC, PPP2R1A, PPP2R2A, PRDX1, PRDX2, PRDX5, PRDX6, PRKDC, PRMT1, PRMT5, PRNP, PSMB5, PSMC1, PSMC2, PSMC3, PSMC4, PSMD1, PSMD11, PSMD12, PSMD14, PSMD2, PSMD3, PSMG1, PTGFRN, PTK2, PTK7, PTP4A1, PTPRJ, PTTG1IP, PTX3, PVR, PXDN, PYGB, PZP, QARS1, RAB10, RAB11A, RAB13, RAB14, RAB1A, RAB1B, RAB1C, RAB23, RAB27A, RAB2A, RAB32
13. RAB35, RAB38, RAB5B, RAB5C, RAB6A, RAB6B, RAB7A, RAB8A, RAB8B, RAC1, RACGAP1, RACK1, RALA, RALB, RAN, RANBP1, RAP1A, RAP1B, RAP2B, RBBP7, RBP4, RDX, RFTN1, RHEB, RHOA, RHOG, RNGTT, RP2, RPL10, RPL11, RPL12, RPL13, RPL14, RPL15, RPL17, RPL18, RPL19, RPL21, RPL23A, RPL24, RPL26, RPL29, RPL3, RPL31, RPL35, RPL36, RPL4, RPL5, RPL6, RPL7
14. RPL8, RPL9P8, RPLP0, RPN1, RPN2, RPS10, RPS11, RPS13, RPS15, RPS16, RPS17, RPS18, RPS19, RPS2, RPS24, RPS25, RPS27, RPS3, RPS4X, RPS6, RPS7, RPS8, RPS9, RPSA, RRAGD, RRAS, RRAS2, RRM2, RSL1D1, RTN4, RUVBL1, RUVBL2, S100A10, S100A11, S100A16, S100A4, S100A6, SARS1, SCAMP3, SCAMP4, SCARB1, SCARB2, SCRIB, SDC4, SDCBP, SEC14L4, SEC22B, SERINC1, SERPINA3, SERPINA7
15. SERPINB6, SERPINC1, SERPINE1, SERPINE2, SERPINF1, SERPINF2, SF3B3, SFPQ, SFRP1, SH3BGRL3, SH3BP4, SH3GL1, SIRPA, SLC12A2, SLC16A1, SLC16A10, SLC16A3, SLC16A6, SLC19A2, SLC1A4, SLC1A5, SLC20A1, SLC23A2, SLC25A5, SLC26A2, SLC29A1, SLC2A1, SLC2A3, SLC35F6, SLC38A2, SLC39A1, SLC39A14, SLC3A2, SLC43A3, SLC44A1, SLC44A2, SLC45A2, SLC4A7, SLC5A3, SLC5A6, SLC6A15, SLC6A17, SLC6A6, SLC6A8, SLC7A1, SLC7A5, SNAP23, SND1, SNRPD1, SNRPD3
16. SNTB2, SNX1, SNX9, SORT1, SPART, SPNS1, SPTAN1, SPTBN1, SQSTM1, SRC, SRGAP2, SRM, SRPX, SRSF1, SRSF2, SRSF3, SRSF5, ST13, STAMBP, STAT6, STEAP3, STIP1, STK10, STK24, STOM, STON2, STRA6, STX3, STX4, STX7, STXBP1, STXBP2, STXBP3, SYNCRIP, SYNGR1, SYPL1, TAGLN2, TARBP1, TARS1, TAX1BP1, TCP1, TFG, TFRC, TGFBI, TGM2, TGOLN2, THBS1, THBS2, TIMP3, TKT
17. TLN1, TM9SF2, TMBIM6, TMED10, TMED2, TMEM109, TMEM237, TMEM33, TMEM50A, TNC, TNFRSF10B, TNIK, TNIP1, TNS3, TOLLIP, TOM1, TOP1, TOP2A, TPBG, TPI1, TPM3, TPT1, TRAF1, TRIM32, TSG101, TSNAXIP1, TSPAN10, TSPAN14, TSPAN3, TSPAN4, TSPAN9, TTN, TTYH2, TTYH3, TUBA1A, TUBA1B, TUBA1C, TUBA8, TUBB2A, TUBB3, TUBB6, TXN, TXNRD1, TYRP1, UAP1, UBA1, UBB, UBC, UBE2L3, UBE2N
18. UBE2NL, UEVLD, UGCG, UQCRC1, USP5, VAMP3, VAMP7, VARS1, VASP, VAT1, VCAN, VCL, VCP, VDAC1, VIM, VNN1, VPS28, VPS35, VPS37B, VPS37C, VPS4A, VPS4B, VTA1, VTN, WARS1, WDR1, XPNPEP1, XRCC5, XRCC6, YARS1, YBX1, YES1, YKT6, YWHAB, YWHAE, YWHAG, YWHAH, YWHAQ, YWHAZ, ZNF638

Category: Melanoma cells